(S)-F-Willardiine
KEGG compound C13671
Also called: 5-Fluorowillardiine

Properties
  Formula: C7H8FN3O4
  Exact mass: 217.0499
  Mol weight: 217.15

Cross-references
  CAS: 140187-23-1
  PubChem: 586263
  ChEBI: 34020 42549
  PDB-CCD: FWD[PDBj]
  J-GLOBAL: J2.785.803A
